Organism: Yarrowia lipolytica (strain CLIB 122 / E 150) (Yeast) (Candida lipolytica)

Member: E3 ubiquitin-protein ligase BRE1, gene BRE1 (YALI0B09559g), UniProt Q6CF78, EC 2.3.2.27
  S-ubiquitinyl-[E2 ubiquitin-conjugating enzyme]-L-cysteine + [acceptor protein]-L-lysine = [E2 ubiquitin-conjugating enzyme]-L-cysteine + N(6)-ubiquitinyl-[acceptor protein]-L-lysine.
  Location: Nucleus
Member: Peroxisomal biogenesis factor 2, gene PEX2 (YALI0F01012g), UniProt Q99155, EC 2.3.2.36
  [E2 ubiquitin-conjugating enzyme]-S-ubiquitinyl-L-cysteine + [acceptor protein]-L-cysteine = [E2 ubiquitin-conjugating enzyme]-L-cysteine + [acceptor protein]-S-ubiquitinyl-L-cysteine.
  Location: Peroxisome membrane; Multi-pass membrane protein
  Function: E3 ubiquitin-protein ligase component of a retrotranslocation channel required for peroxisome organization by mediating export of the PEX5 receptor from peroxisomes to the cytosol, thereby promoting PEX5 recycling. The retrotranslocation channel is composed of PEX2, PEX10 and PEX12; each subunit contributing transmembrane segments that coassemble into an open channel that specifically allows the passage of PEX5 through the peroxisomal membrane. PEX2 also regulates peroxisome organization by acting as a E3 ubiquitin-protein ligase. PEX2 ubiquitinates PEX5 during its passage through the retrotranslocation channel: catalyzes monoubiquitination of PEX5 at 'Cys-6', a modification that acts as a signal for PEX5 extraction into the cytosol.
  Evidence for the pathway: by similarity
Member: Postreplication repair E3 ubiquitin-protein ligase RAD18, gene RAD18 (YALI0A08580g), UniProt Q6CHI1, EC 2.3.2.27
  S-ubiquitinyl-[E2 ubiquitin-conjugating enzyme]-L-cysteine + [acceptor protein]-L-lysine = [E2 ubiquitin-conjugating enzyme]-L-cysteine + N(6)-ubiquitinyl-[acceptor protein]-L-lysine.
  Location: Nucleus
  Function: Together with the E2 ubiquitin conjugating enzyme UBC2, monoubiquitinates PCNA to promote two parallel branches of the DNA damage tolerance (DDT) pathway (also known as the post-replication repair (PRR) pathway) that bypasses replication-blocking lesions without removing them; monoubiquitination promotes the translesion synthesis (TLS) pathway and leads to the recruitment of translesion polymerases for lesion bypass, whereas further polyubiquitination of PCNA promotes template-switching (TS) to the newly synthesized sister chromatid for synthesis past the lesion.
  Evidence for the pathway: by similarity
Member: DNA-dependent ATPase/E3 ubiquitin-protein ligase RAD5, gene RAD5 (YALI0F05698g), UniProt Q6C2R8, EC 2.3.2.27, 3.6.4.-
  S-ubiquitinyl-[E2 ubiquitin-conjugating enzyme]-L-cysteine + [acceptor protein]-L-lysine = [E2 ubiquitin-conjugating enzyme]-L-cysteine + N(6)-ubiquitinyl-[acceptor protein]-L-lysine.
  ATP + H2O => ADP + phosphate + H(+) [RHEA:13065]
  Cofactors: Mg(2+), Mn(2+), Ca(2+)
  Location: Nucleus. Chromosome
  Function: Promotes two parallel branches of the DNA damage tolerance (DDT) pathway (also known as the post-replication repair (PRR) pathway) that bypass replication-blocking lesions without removing them; the translesion DNA synthesis (TLS) branch and the template-switching (TS) branch.
  Evidence for the pathway: by similarity
Member: Ubiquitin-conjugating enzyme E2 2, gene UBC2 (YALI0F26697g), UniProt Q6C093, EC 2.3.2.23
  S-ubiquitinyl-[E1 ubiquitin-activating enzyme]-L-cysteine + [E2 ubiquitin-conjugating enzyme]-L-cysteine = [E1 ubiquitin-activating enzyme]-L-cysteine + S-ubiquitinyl-[E2 ubiquitin-conjugating enzyme]-L-cysteine.
  Location: Cytoplasm. Nucleus
  Function: E2 ubiquitin-conjugating enzyme that accepts ubiquitin from the ubiquitin-activating enzyme E1 and transfers it to a E3 ubiquitin-protein ligase. Plays a role in transcription regulation by catalyzing the monoubiquitination of histone H2B to form H2BK123ub1. H2BK123ub1 gives a specific tag for epigenetic transcriptional activation and is also a prerequisite for H3K4me and H3K79me formation. Together with the E3 enzyme RAD18, monoubiquitinates PCNA to promote two parallel branches of the DNA damage tolerance (DDT) pathway (also known as the post-replication repair (PRR) pathway) that bypasses replication-blocking lesions without removing them; PCNA monoubiquitination promotes the translesion synthesis (TLS) pathway and leads to the recruitment of translesion polymerases for lesion bypass, whereas further PCNA polyubiquitination promotes template-switching (TS) to the newly synthesized sister chromatid for synthesis past the lesion. Also involved in the N-end rule-dependent protein degradation and in sporulation (By similarity).
  Evidence for the pathway: by sequence model

Pathway: protein ubiquitination (protein modification) in Yarrowia lipolytica (strain CLIB 122 / E 150) (Yeast) (Candida lipolytica).
